MNXR131350: acetyl-CoA C-acyltransferase

Reaction: hexanoyl-CoA (MNXM1103616) + Acetyldithio-CoA (MNXM162744) = 3-Oxooctanoyldithio-CoA (MNXM166249) + CoA (MNXM727276)
Not balanced or not checked.
Compounds:
- hexanoyl-CoA (MNXM1103616; chebi:62620), C27H42N7O17P3S, charge -4, SMILES CCCCCC(=O)SCCNC(=O)CCNC(=O)[C@H](O)C(C)(C)COP(=O)([O-])OP(=O)([O-])OC[C@H]1O[C@@H](N2C=NC3=C2N=CN=C3N)[C@H](O)[C@@H]1OP(=O)([O-])[O-]
- Acetyldithio-CoA (MNXM162744; sabiorkM:20954), C23H38N7O16P3S2, charge 0, SMILES CC(=S)SCCN=C(O)CCN=C(O)[C@H](O)C(C)(C)COP(=O)(O)OP(=O)(O)OC[C@H]1O[C@@H](N2C=NC3=C(N)N=CN=C32)[C@H](O)[C@@H]1OP(=O)(O)O
- 3-Oxooctanoyldithio-CoA (MNXM166249; sabiorkM:27760)
- CoA (MNXM727276; chebi:57287), C21H32N7O16P3S, charge -4, SMILES CC(C)(COP(=O)([O-])OP(=O)([O-])OC[C@H]1O[C@@H](N2C=NC3=C2N=CN=C3N)[C@H](O)[C@@H]1OP(=O)([O-])[O-])[C@@H](O)C(=O)NCCC(=O)NCCS
EC numbers: 2.3.1.16 (acetyl-CoA C-acyltransferase)

The same reaction in each source database:
- SABIO-RK 12461: Hexanoyl-CoA + Acetyldithio-CoA = Coenzyme A + 3-Oxooctanoyldithio-CoA
